Compound: 2,6-Dihydroxyphenylacetate
KEGG compound C06207

Properties
* Formula: C8H8O4
* Exact mass: 168.0423
* Mol weight: 168.15

Reactions
* 2-Hydroxyphenylacetate <=> 2,6-Dihydroxyphenylacetate (R05001)

Pathways
* Phenylalanine metabolism (map00360)

Cross-references
* PubChem: 8457
* ChEBI: 28440 952
* J-GLOBAL: J2.367.889F
